# LRRTM2
Organism: Homo sapiens
Identifier: O43300
Protein name: Leucine-rich repeat transmembrane neuronal protein 2

Regulation collected from pathway and interaction resources:
NRXN1 (Neurexin-1) acts on LRRTM2 [CellChatDB, CellPhoneDB, HINT, IntAct; PMID 20064387, 20064388, 20519524, 30262834]
NRXN1 (Neurexin-1-beta) acts on LRRTM2 [CellChatDB, CellPhoneDB, HINT, IntAct; PMID 20064387, 20064388, 20519524, 30262834]
NRXN2 (Neurexin-2) acts on LRRTM2 [CellChatDB, CellPhoneDB; PMID 20064387, 20064388, 20519524]
NRXN2 (Neurexin-2-beta) acts on LRRTM2 [CellChatDB, CellPhoneDB; PMID 20064387, 20064388, 20519524]
NRXN3 (Neurexin-3-beta) acts on LRRTM2 [CellChatDB, CellPhoneDB; PMID 20064387, 20064388, 20519524]
NRXN3 (Neurexin-3) acts on LRRTM2 [CellChatDB, CellPhoneDB; PMID 20064387, 20064388, 20519524]
FGFR3 (Fibroblast growth factor receptor 3) acts on LRRTM2 [Cellinker; PMID 32589946]
MOG (Myelin-oligodendrocyte glycoprotein) acts on LRRTM2 [Cellinker; PMID 32589946]
NRG2 (Pro-neuregulin-2, membrane-bound isoform) acts on LRRTM2 [Cellinker, Wojtowicz2020; PMID 32822567]

Intercellular roles and location: adhesion, cell adhesion, cell surface, cell surface ligand, extracellular, plasma membrane, plasma membrane transmembrane, receptor, transmembrane, transmembrane predicted